Cyclic ADP-Ribose
Mus musculus, Comparative Toxicogenomics Database, MeSH D036563

Interactions in context:
- CD38 gene mutant form results in decreased abundance of Cyclic ADP-Ribose (PMID 23343681)
